# Interleukin-22α1/10β heteromer
Class: catalytic receptor
Family: IL-10 receptor family
Subunits: Interleukin 10 receptor, β subunit|Interleukin 22 receptor, α1 subunit

Ligands:
- Endogenous: IL-22 [IL22] (agonist; pEC50 11.5; human; PMID 29608910)
- efmarodocokin alfa (agonist; pEC50 9.9; human; PMID 29608910)